MNXR170489: 3-hydroxy-1,2-didehydro-2,3-dihydrotabersonine reductase

Reaction: AH2 (MNXM1105763) + (3R)-1,2-didehydro-3-hydroxy-2,3-dihydrotabersonine (MNXM745516) = A (MNXM35) + (3R)-3-hydroxy-2,3-dihydrotabersonine (MNXM745515)
Not balanced or not checked.
Compounds:
- AH2 (MNXM1105763; chebi:17499), H4*, charge 0, SMILES [H][*]([H])([H])[H]
- (3R)-1,2-didehydro-3-hydroxy-2,3-dihydrotabersonine (MNXM745516; chebi:138462), C21H25N2O3, charge 1, SMILES CC[C@]12C=CC[NH+]3CC[C@]4(C(=NC5=C4C=CC=C5)[C@@](O)(C(=O)OC)C1)[C@@H]32
- A (MNXM35; chebi:13193), H4*, charge 0, SMILES [H][*]([H])([H])[H]
- (3R)-3-hydroxy-2,3-dihydrotabersonine (MNXM745515; chebi:138461), C21H27N2O3, charge 1, SMILES CC[C@]12C=CC[NH+]3CC[C@@]4(C5=C(C=CC=C5)N[C@H]4[C@@](O)(C(=O)OC)C1)[C@@H]32
EC numbers: 1.1.99.41 (3-hydroxy-1,2-didehydro-2,3-dihydrotabersonine reductase)

The same reaction in each source database:
- Rhea 55388: (3R)-3-hydroxy-2,3-dihydrotabersonine + A = (3R)-1,2-didehydro-3-hydroxy-2,3-dihydrotabersonine + AH2
